microRNA: hsa-miR-196a-3p
Species: Homo sapiens
Database: DIANA-TarBase

Experimentally supported targets (55):
SIRPA, RPA1, ZC3H11A, ASB1, GOLPH3, VCP, PSAP, IFT70B, GPCPD1, PTGES, ZNF281, STARD7, CDCA7L, NUDT4, MYL12A, GTPBP2, SCRN1, NACC2, ANKRD52, UBC, UBR4, ASNSD1, ATP9A, TMEM38B, CCT3,
ZSWIM6, TUBD1, MPZL1, BRD4, TNRC6B, RXRB, USP42, CLASP1, SCAF8, CD59, NSD3, SYPL1, AQR, INTS10, RPSA, LARP1, RB1CC1, XBP1, MYDGF, SENP6, UGCG, RNF4, DDX46, PDK4, DGCR2,
ELF1, MAPRE1, YWHAB, INPP5A, ELAVL1
